Reaction: CMP-N-acetylneuraminate + GD3 <=> CMP + GT3
KEGG reaction R05947

[Equation]
CMP-N-acetylneuraminate + GD3 <=> CMP + GT3

[Pathways]
- Glycosphingolipid biosynthesis - ganglio series (map00604)
- Metabolic pathways (map01100)

[Modules]
- Glycosphingolipid biosynthesis, ganglio series, LacCer => GT3 (M00069)

[Enzymes]
- 2.4.99.9 Transferred to (EC 2.4.3.8)

[Orthologs]
- alpha-N-acetyl-neuraminate alpha-2,8-sialyltransferase (sialyltransferase 8E) (ST8SIA5, K03369): human ST8SIA5
- alpha-N-acetylneuraminate alpha-2,8-sialyltransferase (sialyltransferase 8A) (ST8SIA1, K03371): human ST8SIA1

[Comment]
- Siat8e
